Pathway figure: Two major bile acid biosynthetic pathways are shown
Paper: Bile acids in metabolic dysfunction-associated steatotic liver disease. Enver Zerem, et al. World J Hepatol. 2025 Aug 27;17(8). PMC12400426, F1
Candidate Homo sapiens genes, from OCR of the figure and alias matching: CYP7A1, CYP7B1, CYP27A1, CYP8B1

Caption: Two major bile acid biosynthetic pathways are shown. In the classic (or neutral) pathway, cholesterol is converted to 7α cholesterol by the rate-limiting enzyme cholesterol 7α-hydroxylase (cytochrome P450 family 7 subfamily A member 1), which is located in the endoplasmic reticulum. The alternative (or acidic) pathway is initiated by cytochrome P450 family 27 subfamily A member 1 (CYP27A1) in mitochondria. Cytochrome P450 family 7 subfamily B member 1 (CYP8B1) is required to synthesize cholic acid (CA). CYP7B1 is required to synthesize chenodeoxycholic acid (CDCA) in the acidic pathway. The neutral pathway is also able to form CDCA by CYP27A1. Primary bile acids (BAs) CA and CDCA are metabolized by intestinal bacteria to form the secondary BAs, deoxycholic acid and lithocholic acid. CA: Cholic acid; CDCA: Chenodeoxycholic acid; CYP27A1: Cytochrome P450 family 27 subfamily A member 1; CYP7A1: Cytochrome P450 family 7 subfamily A member 1; CYP8B1: Cytochrome P450 family 8 subfamily B member 1; DCA: Deoxycholic acid; LCA: Lithocholic acid
